Curated chemical-gene interactions, Comparative Toxicogenomics Database
Organism: Amphiprion ocellaris

The compound results in decreased expression of mRNA:
- POPDC3 (PMID 34507054)

Effects on cell and tissue processes:
- the compound results in increased female sex differentiation, in Body Regions (PMID 34507054)
- the compound results in increased negative regulation of androgen secretion, in Serum (PMID 34507054)
- [the compound results in increased negative regulation of androgen secretion] which results in decreased abundance of 11-ketotestosterone, in Serum (PMID 34507054)

Compound: Ethinyl Estradiol (MeSH D004997)
